GLI2: innate immunity interactions
Curated in InnateDB. Organism: Homo sapiens.

GLI2 physically associates with BCL2 promoter (physical association; BCL2 DNA). chromatin immunoprecipitation assay, cholangiocarcinoma cell line, PMID 21483830